Organism: Escherichia coli K-12 MG1655
Source: ECMDB

Reactions of these enzymes among the pathway's metabolites:
1. Cyanide + Thiosulfate => Thiocyanate + Sulfite + Hydrogen ion; enzyme: 3-mercaptopyruvate sulfurtransferase (sseA)
2. S-Adenosylhomocysteine + Water => Adenine + S-ribosyl-L-homocysteine; enzyme: 5'-methylthioadenosine/S-adenosylhomocysteine nucleosidase (mtnN)
3. L-Aspartate-semialdehyde + Hydrogen ion + NADPH => NADP + L-Homoserine; enzyme: Bifunctional aspartokinase/homoserine dehydrogenase 1 (thrA), Bifunctional aspartokinase/homoserine dehydrogenase 2 (metL)
4. L-Homoserine + Succinyl-CoA => Coenzyme A + O-Succinyl-L-homoserine; enzyme: Homoserine O-succinyltransferase (metA)
5. L-Serine <=> Pyruvic acid + Ammonia (R00220; PMID 22102590); enzyme: L-serine dehydratase 1 (sdaA), L-serine dehydratase 2 (sdaB), L-serine dehydratase tdcG (tdcG)
6. L-Aspartic acid + Adenosine triphosphate => Adenosine diphosphate + L-Aspartyl-4-phosphate + ADP; enzyme: Lysine-sensitive aspartokinase 3 (lysC)
7. L-Malic acid + NAD => Oxalacetic acid + NADH (PMID 22102590); enzyme: Malate dehydrogenase (mdh)
8. L-Cysteine + Water => Pyruvic acid + Ammonia + Hydrogen sulfide + Hydrogen ion; enzyme: Protein malY (malY)
9. L-Methionine + Water + Adenosine triphosphate => Phosphate + Pyrophosphate; enzyme: S-adenosylmethionine synthase (metK)
10. L-Serine + Acetyl-CoA => Coenzyme A + O-Acetylserine; enzyme: Serine acetyltransferase (cysE)

Proteins:
3-mercaptopyruvate sulfurtransferase (sseA, b2521, P31142); 5'-methylthioadenosine/S-adenosylhomocysteine nucleosidase (mtnN, b0159, P0AF12); 5-methyltetrahydropteroyltriglutamate--homocysteine methyltransferase (metE, b3829, P25665); Aromatic-amino-acid aminotransferase (tyrB, b4054, P04693); Aspartate aminotransferase (aspC, b0928, P00509); Aspartate-semialdehyde dehydrogenase (asd, b3433, P0A9Q9); Bifunctional aspartokinase/homoserine dehydrogenase 1 (thrA, b0002, P00561); Bifunctional aspartokinase/homoserine dehydrogenase 2 (metL, b3940, P00562); Cystathionine beta-lyase metC (metC, b3008, P06721); Cystathionine gamma-synthase (metB, b3939, P00935); Cysteine synthase A (cysK, b2414, P0ABK5); Cysteine synthase B (cysM, b2421, P16703); D-cysteine desulfhydrase (dcyD, b1919, P76316); DNA-cytosine methyltransferase (dcm, b1961, P0AED9); Homocysteine S-methyltransferase (mmuM, b0261, Q47690); Homoserine O-succinyltransferase (metA, b4013, P07623); L-serine dehydratase 1 (sdaA, b1814, P16095); L-serine dehydratase 2 (sdaB, b2797, P30744); L-serine dehydratase tdcG (tdcG, b4471, P42630); Lysine-sensitive aspartokinase 3 (lysC, b4024, P08660); Malate dehydrogenase (mdh, b3236, P61889); Methionine synthase (metH, b4019, P13009); Protein malY (malY, b1622, P23256); S-adenosylmethionine decarboxylase proenzyme (speD, b0120, P0A7F6); S-adenosylmethionine synthase (metK, b2942, P0A817); S-ribosylhomocysteine lyase (luxS, b2687, P45578); Serine acetyltransferase (cysE, b3607, P0A9D4); Spermidine synthase (speE, b0121, P09158); Thiosulfate sulfurtransferase YnjE (ynjE, b1757, P78067)

Metabolites:
(4S)-4,5-Dihydroxypentan-2,3-dione; 2-Aminoacrylic acid; 2-Iminopropanoate; 2-Ketobutyric acid; 2-Oxo-4-methylthiobutanoic acid; 3-Mercaptopyruvic acid; 3-Sulfinoalanine; 3-Sulfinylpyruvic acid; 3-Sulfopyruvic acid; 5'-Methylthioadenosine; 5-Methyltetrahydrofolic acid; 5-Methyltetrahydropteroyltri-L-glutamic acid; 5-Methylthioribose; ADP; Acetic acid; Acetyl-CoA; Adenine; Adenosine triphosphate; Ammonia; Aromatic amino acid; Aromatic oxo acid; Carbon dioxide; Coenzyme A; Cyanide; Cysteic acid; Cysteine-S-sulfate; D-Cysteine; Ethylenediamine; Glutathione; Hydrogen ion; Hydrogen sulfide; L-Alanine; L-Aspartate-semialdehyde; L-Aspartic acid; L-Aspartyl-4-phosphate; L-Cystathionine; L-Cysteine; L-Cystine; L-Glutamate; L-Homocysteine; L-Homoserine; L-Malic acid; L-Methionine; L-Serine; NAD; NADH; NADP; NADPH; O-Acetylserine; O-Succinyl-L-homoserine; Oxalacetic acid; Phosphate; Phosphoserine; Pyrophosphate; Pyruvic acid; S-Adenosylhomocysteine; S-Adenosylmethioninamine; S-Adenosylmethionine; S-Methylmethionine; S-Ribosyl-L-homocysteine; Spermidine; Succinic acid; Succinyl-CoA; Sulfate; Sulfite; Tetrahydrofolic acid; Tetrahydropteroyltri-L-glutamic acid; Thiocyanate; Thiosulfate; Water; alpha-Ketoglutarate

Pathway: Cysteine and methionine metabolism (ec00270)